ERCC8 (ERCC excision repair 8, CSA ubiquitin ligase complex subunit)
Homo sapiens, OmniPath curated transcription factor targets

Targets, with the resources that list them (1):
- SLC20A1 (solute carrier family 20 member 1): KEGG
